prostaglandin C1(1-) (Homo sapiens): relations recorded in Recon X
Pathway Commons derived these pairs by rule from the database's reactions. Any PMIDs belong to those reactions, and may not test the pair.

prostaglandin C1(1-) is produced from prostaglandin A1(1-) [PMID 234423]; prostaglandin B1 [PMID 234423].
prostaglandin C1(1-) is used to produce prostaglandin A1(1-) [PMID 234423]; prostaglandin B1 [PMID 234423].